Ketoconazole
Rattus norvegicus, Comparative Toxicogenomics Database, MeSH D007654

Ketoconazole results in increased expression of mRNA:
- Abat, Abcg2, Acaa1a, Acaa2, Acadl, Acadm, Acads, Acot8, Acsl5, Adipor2, Adora1, Adrb2, Agt, Apoe, Arg1, Atp5po, Atp6v1d, Avp, Becn1, Bin1, Birc5, C3, Ca2, Cacna2d3, Cacna2d4, Cacng3, Cbx7, Cck, Ccl2, Ccl5, Cebpa, Cpt2, Cr2, Cxcl14, Cyba, Cycs, Cyp4b1, Dhrs3, Dnmt3a, Egln1, Egln3, Eif4ebp1, Epas1, Ephx1, Esrra, Ezh1, Fabp3, Fabp4, Fabp5, Fam20c, Fdps, Foxa2, Gabarapl2, Gabbr1, Gabbr2, Gabra4, Gabrd, Gapdh, Gata3, Gnai1, Gpd1, Gpr12, Gpr17, Gpr37, Grid2ip, Grm3, Hadha, Hadhb, Hebp1, Hmox1, Igfbp6, Igfbp7, Ihh, Il33, Insig1, Itpr1, Ivd, Keap1, Klk6, Lamb3, Laptm4a, Lhpp, Mcm7, Mdh1, Me1, Mgll, Mgst1, Mlycd, Mrto4, Mvd, Myd88, Myh14, Ncf1, Ndrg1, Ndufa5, Nfe2l2, Nr1d1, Nr1h2, Nsmf, Odc1, Oxt, Pc, Pcna, Pctp, Pdhb, Pea15, Pepd, Pf4, Pgf, Pla2g3, Plin4, Pmm1, Ppard, Ppp2r2b, Prkg2, Ptger3, Pygl, Rarres2, Rhob, Rpsa, Scd, Scp2, Sdc1, Sema7a, Slc17a7, Slc25a1, Slc25a20, Slc2a1, Sncg, Snx1, Sod1, Spp1, Tagln, Tbcc, Tbxas1, Timp4, Tkt, Tpm2, Trak2, Vamp5, Vamp8, Ywhae (PMID 37077353)
- Abcd2, Adipoq, Ahsg, Akr1b7, Akr1c8, Alas1, Apoa1, Ass1, Cap1, Ccdc8, Cfb, Cidea, Crls1, Dcakd, Dock6, Ednrb, Elac1, Fabp1, Foxp2, Gjb2, Gzf1, Hormad1, Ifih1, Igfbp5, Inip, Kcne2, Kdm3a, Ly6i, Mrap2, Msn, Npm2, Nrip3, Plcxd2, Ptgds, Rn45s, Sbno1, Scgb1c1, Sdc4, Sectm1b, Serpina1, Sgk1, Shq1, Shroom2, Slpi, Sox9, Tedc2, Tent4b, Tmem185b, Tpsb2, Vegfb, Vof16 (PMID 36653537)
- Cdc42ep3, Cyp26a1, Cyp51, Dhcr7, Fdft1, Fgfbp3, Hmgcr, Hmgcs1, Hsd17b7, Idi1, Lhx1, Lrrc75a, Ngfr, Nsdhl, Pcsk9, Plekha4, Pmvk, Rarb, Rflna, Sc5d, Scd, Sqle, Srebf2, Stard4 (PMID 28263823)
- Bad, Cyct, Dusp1, Mapk8, Prkn, Rnf41, Sphk1, Stat1 (PMID 25787151)
- Bnip2, Bnip3, Casp6, Casp7, Cdkn1b, Faf1, Fas, Tnfrsf1b (PMID 25808816)
- Ahr, Ahrr, Cyp1a1, Gsr, Nqo1 (PMID 31168027)
- Ccng1, Igfbp1, Mt1a (PMID 18289764)
- Cdkn1a, Gadd45a (PMID 16483768)
- Cyp11a1 (PMID 26610754)
- Gpx4 (PMID 17679765)

Ketoconazole results in decreased expression of mRNA:
- Abca1, Abca3, Acsl4, Adcy6, Agrp, Apaf1, Bace1, Cacna1h, Cacna1i, Cacnb1, Cacng4, Cd274, Cdk2, Cdk6, Col1a1, Cpt1b, Creb1, Crhr2, Ctnnb1, Dgka, Dlat, Dlk1, Dnmt3a, Dnmt3b, Egfr, Elovl6, Ero1a, Esr1, Ets1, Ezh2, Fezf1, Fn1, Gabra5, Gabre, Gabrq, Gck, Ghr, Gpam, Gpr17, Grik2, H6pd, Hmgcr, Igsf10, Insr, Irs1, Kctd12, Kctd12b, Klf11, Mbnl1, Mc3r, Mkrn3, Mmp14, Myh7, Neto1, Nos3, Npr3, Npw, Npy2r, Nr5a1, Pacs1, Pde3b, Pdyn, Per3, Pnpla6, Pou2f1, Ppargc1a, Ppargc1b, Prc1, Prdm1, Pten, Ptprf, Rapgef1, Rarb, Rgl1, Runx2, Rxra, Rxrg, Scarb1, Sema3a, Sirt1, Sirt2, Slc38a3, Sp1, Stat3, Stat5b, Stim1, Stxbp5, Tcf4, Tgfbr1, Tgfbr2, Tjp1, Traf6, Trerf1, Tshr, Vegfa, Vldlr, Wipf1, Xylt1 (PMID 37077353)
- Abcb1a, Adh1c, Akr1b15, Alkbh7, Aox1, Bmp4, Bnc1, Calb2, Cdc42ep2, Cnr2, Crem, Crym, Cyp17a1, Cyp19a1, Dlc1, Dnase1l1, Dock1, Drosha, Epb41l3, Eral1, Fbxl14, Fdx1, Fyco1, Gstm6, H4c8, Hbb-b1, Hes6, Insl3, Kcnh1, Lhcgr, Lrrc28, Niban1, Nup214, Nup62, Pla2g7, Plag1, Por, Rnase4, RT1-Bb, Spon2, Srxn1, Stard5, Stmn2, Svs5, Tgfb3, Tnfrsf9, Tnpo3, Zar1, Zfp703, Zfp709l1 (PMID 36653537)
- Aatf, Anxa1, Casp6, Cat, Cycs, Fosl1, Hspd1, Ncf1, Ppp2cb, Prdx3 (PMID 25787151)
- A2m, Havcr1, Igkc, Lcn2, Timp1, Tmsb10 (PMID 18289764)
- Prl, Tp73 (PMID 25808816)
- Acsm1 (PMID 28263823)
- Clu (PMID 17558187)
- Hsd3b1 (PMID 17229994)

Ketoconazole affects the expression of mRNA:
- Aadat, ABCB1, Aldh1a1, ALDH1A4, Apoa4, Bhmt, Cdkn2c, Ces2, Cmtm6, Cpped1, Crem, Cyp2a1, Cyp2b15, Cyp3a23-3a1, Cyp4f1, Dcaf8, Eif4b, Ephx1, Erp29, Gckr, Gls2, Got2, Grb14, Hal, Hmgb2, Il33, Lox, Macroh2a1, Manba, Mlx, Mrps18b, Msmo1, Nrep, Oaf, Pc, Pecr, Por, Rbl2, RT1-S3, Sh3gl3, Slc6a6, Slco1a4, St13, Stbd1, Stmn1, Sult2a6, Tex261, Timm10b, Uba52, Ugt1a1, Ugt2a1, Ugt2b1 (PMID 18355885)
- Clu, Ctss, G6pc1, Gstm2, Hmox1, Mgp, Vim (PMID 18289764)
- Alb, Ccn1, Ptx3, Stc1 (PMID 36653537)
- Adam9 (PMID 25787151)
- Grm4 (PMID 37077353)

Ketoconazole results in decreased activity of protein:
- Cyp1a2, Cyp2c6, Cyp3a2, Cyp3a23-3a1 (PMID 12814958)
- Cyp2a1, Cyp2c11, Cyp2d2 (PMID 15879494)
- Cyp24a1, Cyp27b1 (PMID 16483768)
- Cyp17a1 (PMID 15934942)
- CYP3A4 (PMID 31870919)
- Hmgcr (PMID 12617470)

Ketoconazole results in increased expression of protein:
- Cyp2a1 (PMID 7986207)
- Nfe2l2 (PMID 31168027)
- Prkn (PMID 25787151)

Ketoconazole results in increased activity of protein:
- Cyp51 (PMID 12617470)
- Hmgcr (PMID 9199277)

Ketoconazole affects the secretion of protein:
- Gnrh1 (PMID 37077353)

Interactions in context:
- Ketoconazole inhibits the reaction [Clofibrate results in increased expression of ABCA1 mRNA] (PMID 14690017)
- Ketoconazole inhibits the reaction [Genistein results in increased expression of ABCB1A mRNA] (PMID 32185415)
- [Chenodeoxycholic Acid co-treated with Ketoconazole] results in increased expression of ABCB4 mRNA (PMID 30985903)
- Ketoconazole inhibits the reaction [Spironolactone results in increased expression of ABCC2 mRNA] (PMID 19766108)
- Ketoconazole inhibits the reaction [Genistein results in increased expression of ABCG2 mRNA] (PMID 32185415)
- Ketoconazole inhibits the reaction [Phenobarbital results in increased expression of AHR mRNA] (PMID 17505019)
- Ketoconazole inhibits the reaction [Phenobarbital results in increased expression of AHR protein] (PMID 17505019)
- Ketoconazole inhibits the reaction [Phenytoin results in increased expression of AHR protein] (PMID 17505019)
- [Ketoconazole co-treated with Carbon Tetrachloride] results in increased expression of AHRR mRNA (PMID 31168027)
- Ketoconazole inhibits the reaction [Phenytoin results in increased expression of AR protein] (PMID 19226368)
- Ketoconazole inhibits the reaction [Arachidonic Acid results in increased phosphorylation of CREB1 protein] (PMID 17680988)
- Ketoconazole inhibits the reaction [Epinephrine results in increased phosphorylation of CREB1 protein] (PMID 17680988)
- [Ketoconazole co-treated with Carbon Tetrachloride] results in increased expression of CYP1A1 mRNA (PMID 31168027)
- Ketoconazole inhibits the reaction [Tetrachlorodibenzodioxin results in increased activity of CYP1A1 protein] (PMID 18493746)
- Ketoconazole inhibits the reaction [CYP1A2 protein results in increased metabolism of 3-cyano-7-ethoxycoumarin] (PMID 19858067)
- [Ketoconazole co-treated with Calcitriol] results in increased expression of CYP24A1 mRNA (PMID 16483768)
- Ketoconazole inhibits the reaction [Calcitriol results in increased activity of CYP24A1 protein] (PMID 16483768)
- Ketoconazole inhibits the reaction [CYP2A2 protein results in increased metabolism of 7-benzyloxyquinoline] (PMID 19858067)
- Ketoconazole inhibits the reaction [CYP2B1 protein results in increased metabolism of 7-benzyloxy-4-trifluoromethylcoumarin] (PMID 19858067)
- Ketoconazole inhibits the reaction [CYP2C11 protein results in increased metabolism of 7-methoxy-4-trifluoromethylcoumarin] (PMID 19858067)
- Ketoconazole inhibits the reaction [CYP2C6 protein results in increased metabolism of 7-methoxy-4-trifluoromethylcoumarin] (PMID 19858067)
- Ketoconazole inhibits the reaction [CYP2D2 protein results in increased metabolism of 3-(2-(N,N-diethyl-N-methylammonium)ethyl)-7-methoxy-4-methylcoumarin] (PMID 19858067)
- Ketoconazole inhibits the reaction [CYP3A2 protein results in increased metabolism of 7-benzyloxyquinoline] (PMID 19858067)
- Ketoconazole inhibits the reaction [Phenytoin results in increased expression of CYP3A2 protein] (PMID 19226368)
- Ketoconazole inhibits the reaction [CYP3A23-3A1 protein results in increased metabolism of 7-benzyloxyquinoline] (PMID 19858067)
- Ketoconazole inhibits the reaction [Genistein results in increased expression of CYP3A23-3A1 mRNA] (PMID 32185415)
- [Strychnine co-treated with Ketoconazole] results in decreased expression of CYP3A23-3A1 protein (PMID 35358606)
- [Ketoconazole results in increased activity of CYP51 protein] which results in increased abundance of Lanosterol (PMID 12617470)
- [Chenodeoxycholic Acid co-treated with Ketoconazole] results in decreased expression of CYP7A1 mRNA (PMID 30985903)
- Ketoconazole inhibits the reaction [Carbon Tetrachloride results in increased activity of GPT protein] (PMID 31168027)
- [Ketoconazole co-treated with Carbon Tetrachloride] results in increased expression of GSR mRNA (PMID 31168027)
- Ketoconazole inhibits the reaction [Carbon Tetrachloride results in decreased expression of GSTA1 mRNA] (PMID 31168027)
- Ketoconazole inhibits the reaction [Genistein results in increased expression of GSTA1 mRNA] (PMID 32185415)
- [Ketoconazole co-treated with Carbon Tetrachloride] results in increased expression of HMOX1 protein (PMID 31168027)
- Ketoconazole inhibits the reaction [Diclofenac results in increased expression of HMOX1 mRNA] (PMID 12763371)
- Ketoconazole inhibits the reaction [Carbon Tetrachloride results in increased expression of IL1B protein] (PMID 31168027)
- Ketoconazole inhibits the reaction [Carbon Tetrachloride results in increased expression of IL6 protein] (PMID 31168027)
- Ketoconazole inhibits the reaction [LHB protein results in increased abundance of Testosterone] (PMID 7589908)
- [Ketoconazole co-treated with Carbon Tetrachloride] results in increased expression of NFE2L2 protein (PMID 31168027)
- [Ketoconazole co-treated with Carbon Tetrachloride] results in increased expression of NQO1 mRNA (PMID 31168027)
- Ketoconazole inhibits the reaction [Clofibrate results in increased expression of NR1H3 mRNA] (PMID 14690017)
- Ketoconazole inhibits the reaction [Clofibrate results in increased expression of PPARA mRNA] (PMID 14690017)
- 1,2-Dihydroxybenzene-3,5-Disulfonic Acid Disodium Salt inhibits the reaction [Ketoconazole results in increased expression of PRKN mRNA] (PMID 25787151)
- 1,2-Dihydroxybenzene-3,5-Disulfonic Acid Disodium Salt inhibits the reaction [Ketoconazole results in increased expression of PRKN protein] (PMID 25787151)
- PRKN protein results in increased susceptibility to Ketoconazole (PMID 25787151)
- tempol inhibits the reaction [Ketoconazole results in increased expression of PRKN mRNA] (PMID 25787151)
- tempol inhibits the reaction [Ketoconazole results in increased expression of PRKN protein] (PMID 25787151)
- Ketoconazole inhibits the reaction [25-hydroxyvitamin D results in decreased expression of PTH mRNA] (PMID 18304585)
- Ketoconazole inhibits the reaction [Carbon Tetrachloride results in increased expression of RELA protein] (PMID 31168027)
- [Chenodeoxycholic Acid co-treated with Ketoconazole] results in decreased expression of SLC10A1 mRNA (PMID 30985903)
- Ketoconazole inhibits the reaction [Carbon Tetrachloride results in increased expression of TNF protein] (PMID 31168027)

Effects on cell and tissue processes:
- Ketoconazole inhibits the reaction [Luteolin results in increased apoptotic process], in Hepatocytes, Cells, Cultured (PMID 25612170)
- Ketoconazole promotes the reaction [usnic acid results in decreased ATP biosynthetic process], in Hepatocytes, Cells, Cultured (PMID 23686521)
- Ketoconazole inhibits the reaction [[Linoleic Acid co-treated with Freund's Adjuvant] results in increased behavioral response to chemical pain] (PMID 23006841)
- Ketoconazole results in decreased behavioral response to pain, in Lower Extremity (PMID 17720801)
- Ketoconazole results in decreased C21-steroid hormone metabolic process, in Adrenal Cortex (PMID 26610754)
- [Ketoconazole results in decreased C21-steroid hormone metabolic process] which results in increased abundance of Desoxycorticosterone, in Plasma (PMID 26610754)
- [Ketoconazole results in decreased C21-steroid hormone metabolic process] which results in increased abundance of Progesterone, in Plasma (PMID 26610754)
- Ketoconazole inhibits the reaction [Luteolin results in decreased cell growth], in Hepatocytes, Cells, Cultured (PMID 25612170)
- Ketoconazole promotes the reaction [4-fluoromethamphetamine results in decreased cellular metabolic process], in Hepatocytes, Cells, Cultured (PMID 34655687)
- Ketoconazole promotes the reaction [usnic acid results in decreased cellular respiration], in Hepatocytes, Cells, Cultured (PMID 23686521)
- Ketoconazole results in decreased detection of mechanical stimulus involved in sensory perception of pain, in Lower Extremity (PMID 17720801)
- Ketoconazole results in increased detection of oxidative stress, in Liver (PMID 24486436)
- Ketoconazole results in decreased detection of temperature stimulus involved in sensory perception of pain, in Lower Extremity (PMID 17720801)
- Ketoconazole inhibits the reaction [Dexamethasone results in increased erythromycin metabolic process], in Lymphocytes (PMID 16844145)
- Ketoconazole inhibits the reaction [[Dexamethasone results in increased erythromycin metabolic process] which results in decreased methylation of Erythromycin], in Lymphocytes (PMID 16844145)
- Ketoconazole inhibits the reaction [Pregnenolone Carbonitrile results in increased erythromycin metabolic process], in Brain (PMID 16673044)
- Ketoconazole inhibits the reaction [Pregnenolone Carbonitrile results in increased erythromycin metabolic process], in Liver (PMID 16673044)
- Ketoconazole inhibits the reaction [[Pregnenolone Carbonitrile results in increased erythromycin metabolic process] which results in decreased methylation of Erythromycin], in Brain (PMID 16673044)
- Ketoconazole inhibits the reaction [[Pregnenolone Carbonitrile results in increased erythromycin metabolic process] which results in decreased methylation of Erythromycin], in Liver (PMID 16673044)
- Ketoconazole results in decreased erythromycin metabolic process, in Lymphocytes (PMID 16844145)
- Ketoconazole results in decreased erythromycin metabolic process, in Brain (PMID 16673044)
- Ketoconazole results in decreased erythromycin metabolic process, in Liver (PMID 16673044)
- [Ketoconazole results in decreased erythromycin metabolic process] which results in increased methylation of Erythromycin, in Lymphocytes (PMID 16844145)
- [Ketoconazole results in decreased erythromycin metabolic process] which results in increased methylation of Erythromycin, in Brain (PMID 16673044)
- [Ketoconazole results in decreased erythromycin metabolic process] which results in increased methylation of Erythromycin, in Liver (PMID 16673044)
- [Ketoconazole co-treated with Carbon Tetrachloride] results in increased glutathione biosynthetic process, in Liver (PMID 31168027)
- [[Ketoconazole co-treated with Carbon Tetrachloride] results in increased glutathione biosynthetic process] which results in increased abundance of Glutathione, in Liver (PMID 31168027)
- Ketoconazole inhibits the reaction [Luteolin results in decreased glutathione biosynthetic process], in Hepatocytes, Cells, Cultured (PMID 25612170)
- Ketoconazole results in increased glutathione biosynthetic process, in Liver (PMID 31168027)
- [Ketoconazole results in increased glutathione biosynthetic process] which results in increased abundance of Glutathione, in Liver (PMID 31168027)
- Ketoconazole inhibits the reaction [Carbon Tetrachloride results in increased glutathione derivative biosynthetic process], in Liver (PMID 31168027)
- Ketoconazole inhibits the reaction [[Carbon Tetrachloride results in increased glutathione derivative biosynthetic process] which results in increased abundance of Glutathione Disulfide], in Liver (PMID 31168027)
- Ketoconazole inhibits the reaction [Carbon Tetrachloride results in increased L-aspartate:2-oxoglutarate aminotransferase activity], in Serum (PMID 31168027)
- Ketoconazole promotes the reaction [[Strychnine affects lipid catabolic process] which results in increased abundance of Malondialdehyde], in Cerebral Cortex (PMID 35358606)
- Ketoconazole results in decreased membrane lipid catabolic process, in Liver, Microsomes (PMID 1884432)
- Ketoconazole promotes the reaction [usnic acid results in increased necrotic cell death], in Hepatocytes, Cells, Cultured (PMID 23686521)
- Ketoconazole results in increased negative regulation of calcium ion transmembrane transport via high voltage-gated calcium channel, in Heart Ventricles, Myocytes, Cardiac, Cells, Cultured (PMID 22975497)
- Ketoconazole results in increased negative regulation of delayed rectifier potassium channel activity, in Heart Ventricles, Myocytes, Cardiac, Cells, Cultured (PMID 22975497)
- Ketoconazole results in increased negative regulation of inward rectifier potassium channel activity, in Heart Ventricles, Myocytes, Cardiac, Cells, Cultured (PMID 22975497)
- Ketoconazole results in decreased neural tube closure, in Embryo, Mammalian (PMID 28263823)
- Ketoconazole results in decreased optic cup morphogenesis involved in camera-type eye development, in Embryo, Mammalian (PMID 28263823)
- Ketoconazole results in decreased pharyngeal system development, in Embryo, Mammalian (PMID 28263823)
- Ketoconazole affects polyamine metabolic process, in Microsomes, Liver (PMID 38346634)
- [Ketoconazole affects polyamine metabolic process] which results in decreased metabolism of N-(1,3-dimethylbutyl)-N'-phenyl-p-phenylenediamine quinone, in Microsomes, Liver (PMID 38346634)
- 1,2-Dihydroxybenzene-3,5-Disulfonic Acid Disodium Salt inhibits the reaction [Ketoconazole results in increased positive regulation of apoptotic process], in Myocytes, Cardiac, Cells, Cultured (PMID 25787151)
- Ketoconazole results in increased positive regulation of apoptotic process, in Myocytes, Cardiac, Cells, Cultured (PMID 25787151)
- PRKN protein promotes the reaction [Ketoconazole results in increased positive regulation of apoptotic process], in Myocytes, Cardiac, Cells, Cultured (PMID 25787151)
- tempol inhibits the reaction [Ketoconazole results in increased positive regulation of apoptotic process], in Myocytes, Cardiac, Cells, Cultured (PMID 25787151)
- Ketoconazole inhibits the reaction [diosbulbin B results in increased positive regulation of cell death], in Hepatocytes, Cells, Cultured (PMID 27836570)
- Ketoconazole results in increased positive regulation of cell death, in Pituitary Gland, Epithelial Cells, Cell Line, Tumor (PMID 25808816)
- Ketoconazole results in decreased positive regulation of cell population proliferation, in Pituitary Gland, Epithelial Cells, Cell Line, Tumor (PMID 25808816)
- Ketoconazole inhibits the reaction [Arachidonic Acid results in increased positive regulation of CREB transcription factor activity], in PC12 Cells (PMID 17680988)
- Ketoconazole inhibits the reaction [Epinephrine results in increased positive regulation of CREB transcription factor activity], in PC12 Cells (PMID 17680988)
- Ketoconazole inhibits the reaction [Linoleic Acid results in increased positive regulation of cytosolic calcium ion concentration], in Trigeminal Ganglion (PMID 23006841)
- Ketoconazole inhibits the reaction [Epinephrine results in increased positive regulation of protein kinase A signaling], in PC12 Cells (PMID 17680988)
- Ketoconazole results in increased positive regulation of reactive oxygen species biosynthetic process, in Myocytes, Cardiac, Cells, Cultured (PMID 25787151)
- Ketoconazole inhibits the reaction [osthol results in increased protein glutathionylation], in Hepatocytes, Cells, Cultured (PMID 39793773)
- Ketoconazole affects quinone metabolic process, in Microsomes, Liver (PMID 38346634)
- [Ketoconazole affects quinone metabolic process] which results in decreased metabolism of N-(1,3-dimethylbutyl)-N'-phenyl-p-phenylenediamine quinone, in Microsomes, Liver (PMID 38346634)
- Ketoconazole results in increased response to toxic substance, in Liver (PMID 20803752)
- [Ketoconazole results in increased response to toxic substance] which results in increased susceptibility to 2,3-dimethoxy-1,4-naphthoquinone, in Liver (PMID 20803752)
- Ketoconazole results in decreased sterol metabolic process, in Microsomes, Liver (PMID 12617470)
- [Ketoconazole results in decreased sterol metabolic process] which results in decreased metabolism of lanostenol analog, in Microsomes, Liver (PMID 12617470)
- [Ketoconazole results in decreased sterol metabolic process] which results in decreased metabolism of Mevalonic Acid, in Microsomes, Liver (PMID 12617470)
- [[Ketoconazole results in decreased sterol metabolic process] which results in decreased metabolism of Mevalonic Acid] which results in increased abundance of lanosten-3-ol-32-al, in Microsomes, Liver (PMID 12617470)
- [Ketoconazole results in increased uptake of Phenobarbital] which results in decreased transepithelial transport, in Brain, Microvessels, Endothelial Cells, Cells, Cultured (PMID 18063342)
- Ketoconazole affects xenobiotic metabolic process, in Microsomes, Liver (PMID 34875353)
- [Ketoconazole affects xenobiotic metabolic process] which results in decreased metabolism of Emodin, in Microsomes, Liver (PMID 34875353)
- [Ketoconazole co-treated with Cimetidine co-treated with Propafenone co-treated with Fluoxetine] results in decreased xenobiotic metabolic process, in Microsomes, Liver (PMID 30545405)
- [[Ketoconazole co-treated with Cimetidine co-treated with Propafenone co-treated with Fluoxetine] results in decreased xenobiotic metabolic process] which results in decreased metabolism of ametryne, in Microsomes, Liver (PMID 30545405)
- [[Ketoconazole co-treated with Cimetidine co-treated with Propafenone co-treated with Fluoxetine] results in decreased xenobiotic metabolic process] which results in decreased metabolism of Atrazine, in Microsomes, Liver (PMID 30545405)
- [[Ketoconazole co-treated with Cimetidine co-treated with Propafenone co-treated with Fluoxetine] results in decreased xenobiotic metabolic process] which results in decreased metabolism of Simazine, in Microsomes, Liver (PMID 30545405)
- [[Ketoconazole co-treated with Cimetidine co-treated with Propafenone co-treated with Fluoxetine] results in decreased xenobiotic metabolic process] which results in decreased metabolism of terbutylazine, in Microsomes, Liver (PMID 30545405)
- Ketoconazole results in decreased xenobiotic metabolic process, in Microsomes, Liver (PMID 11091129)
- Ketoconazole results in decreased xenobiotic metabolic process, in Hepatocytes, Cells, Cultured (PMID 12763371)
- Ketoconazole results in decreased xenobiotic metabolic process, in Intestines, Epithelial Cells, Microsomes (PMID 11091129)
- [Ketoconazole results in decreased xenobiotic metabolic process] which results in decreased chemical synthesis of 1-hydroxymethylmidazolam, in Intestines, Epithelial Cells, Microsomes (PMID 11091129)
- [Ketoconazole results in decreased xenobiotic metabolic process] which results in decreased chemical synthesis of 1-hydroxymethylmidazolam, in Microsomes, Liver (PMID 11091129)
- [Ketoconazole results in decreased xenobiotic metabolic process] which results in decreased chemical synthesis of 4'-hydroxydiclofenac, in Hepatocytes, Cells, Cultured (PMID 12763371)
- [Ketoconazole results in decreased xenobiotic metabolic process] which results in decreased chemical synthesis of 4-hydroxymidazolam, in Intestines, Epithelial Cells, Microsomes (PMID 11091129)
- [Ketoconazole results in decreased xenobiotic metabolic process] which results in decreased chemical synthesis of 4-hydroxymidazolam, in Microsomes, Liver (PMID 11091129)
- [Ketoconazole results in decreased xenobiotic metabolic process] which results in decreased chemical synthesis of 5-hydroxydiclofenac, in Hepatocytes, Cells, Cultured (PMID 12763371)
- [Ketoconazole results in decreased xenobiotic metabolic process] which results in decreased hydroxylation of Midazolam, in Intestines, Epithelial Cells, Microsomes (PMID 11091129)
- [Ketoconazole results in decreased xenobiotic metabolic process] which results in decreased hydroxylation of Midazolam, in Microsomes, Liver (PMID 11091129)
- [Ketoconazole results in decreased xenobiotic metabolic process] which results in decreased oxidation of Diclofenac, in Hepatocytes, Cells, Cultured (PMID 12763371)
- Ketoconazole results in decreased xenobiotic transmembrane transport, in Hepatocytes, Cells, Cultured (PMID 17174077)
- [Ketoconazole results in decreased xenobiotic transmembrane transport] which results in decreased export of Vinblastine, in Hepatocytes, Cells, Cultured (PMID 17174077)
